iJR904: Unassigned
Organism: Escherichia coli str. K-12 substr. MG1655
8 reactions and 11 genes.

1. Trans-aconitate methyltransferase, EC 2.1.1.144
   Trans-Aconitate + S-Adenosyl-L-methionine => E-3-carboxy-2-pentenedioate 6-methyl ester + S-Adenosyl-L-homocysteine  (cytosol)
   Genes: tam

2. Catalase, EC 1.11.1.21, 1.11.1.6
   2 Hydrogen peroxide => 2 H2O + O2  (cytosol)
   Genes: katE or katG

3. Cyanide sulfurtransferase, EC 2.8.1.1
   Hydrogen cyanide + Thiosulfate => H+ + Sulfite + Thiocyanate  (cytosol)
   Genes: glpE

4. Betaine-aldehyde dehydrogenase, EC 1.2.1.8
   Betaine aldehyde + H2O + Nicotinamide adenine dinucleotide => Glycine betaine + 2 H+ + Nicotinamide adenine dinucleotide - reduced  (cytosol)
   Genes: betB

5. Betaine-aldehyde dehydrogenase, EC 1.2.1.8
   Betaine aldehyde + H2O + Nicotinamide adenine dinucleotide phosphate => Glycine betaine + 2 H+ + Nicotinamide adenine dinucleotide phosphate - reduced  (cytosol)
   Genes: betB

6. HCO3 equilibration reaction, EC 4.2.1.1
   CO2 + H2O <=> H+ + Bicarbonate  (cytosol)
   Genes: cynT or can

7. Superoxide dismutase, EC 1.15.1.1
   2 H+ + 2 Superoxide anion => Hydrogen peroxide + O2  (cytosol)
   Genes: sodA or sodC or sodB

8. Selenophosphate synthase, EC 2.7.9.3
   ATP + H2O + Selenide => AMP + Phosphate + Selenophosphate  (cytosol)
   Genes: selD

Genes: tam, katE, katG, glpE, betB, cynT, can, sodA, sodC, sodB, selD